Organism: Homo sapiens
Source: UniProt tissue, tissue

Members (2):
ENPEP, MGAT4A

Category: Choriocarcinoma cancer cell lines